hsa-miR-7-1-3p
Homo sapiens, miRTarBase

Content: experimentally tested microRNA to target interactions; genes are those of the organism named

Repressed targets with strong evidence (4):
- EGFR (epidermal growth factor receptor): Microarray, qRT-PCR, Western blot; PMID 27448964
- IGF1R (insulin like growth factor 1 receptor): Microarray, qRT-PCR, Western blot; PMID 27448964
- KCNJ2 (potassium inwardly rectifying channel subfamily J member 2): Luciferase reporter assay; PMID 25880778
- RAF1 (Raf-1 proto-oncogene, serine/threonine kinase): Microarray, qRT-PCR, Western blot; PMID 27448964

Weak evidence from CLASH, PMID 23622248 (7):
UTP4, CTC1, ZNF792, TBC1D1, HUWE1, CDC5L, SMS

Weak evidence from HITS-CLIP, PMID 19536157 (13):
- XRCC2 (X-ray repair cross complementing 2)
- MYEF2 (myelin expression factor 2)
- PABPC1 (poly(A) binding protein cytoplasmic 1)
- PCLO (piccolo presynaptic cytomatrix protein)
- IL15 (interleukin 15)
- BTBD8 (BTB domain containing 8)
- SREBF1 (sterol regulatory element binding transcription factor 1)
- LRATD2 (LRAT domain containing 2)
- ZBTB8B (zinc finger and BTB domain containing 8B)
- MATN1 (matrilin 1)
- NGDN (neuroguidin)
- DGKI (diacylglycerol kinase iota)
- VGLL4 (vestigial like family member 4)

Weak evidence from HITS-CLIP, PMID 21572407 (1):
TTYH3

Weak evidence from HITS-CLIP, PMID 23313552 (11):
- OCRL (OCRL inositol polyphosphate-5-phosphatase)
- TOR1AIP1 (torsin 1A interacting protein 1)
- TOP2A (DNA topoisomerase II alpha)
- WASL (WASP like actin nucleation promoting factor)
- CNBP (CCHC-type zinc finger nucleic acid binding protein)
- BAHD1 (bromo adjacent homology domain containing 1)
- HS2ST1 (heparan sulfate 2-O-sulfotransferase 1)
- CEMIP2 (cell migration inducing hyaluronidase 2)
- HEXIM1 (HEXIM P-TEFb complex subunit 1)
- WNK1 (WNK lysine deficient protein kinase 1)
- SELENOI (selenoprotein I)

Weak evidence from HITS-CLIP, PMID 23824327 (24):
- ACTR1A (actin related protein 1A)
- ADAMTS5 (ADAM metallopeptidase with thrombospondin type 1 motif 5)
- ATP7A (ATPase copper transporting alpha)
- CRLS1 (cardiolipin synthase 1)
- DERL2 (derlin 2)
- FFAR4 (free fatty acid receptor 4)
- HIPK1 (homeodomain interacting protein kinase 1)
- HOXD12 (homeobox D12)
- ITGA1 (integrin subunit alpha 1)
- KCNB1 (potassium voltage-gated channel subfamily B member 1)
- LIMD1 (LIM domain containing 1)
- LMAN1 (lectin, mannose binding 1)
- MTSS1 (MTSS I-BAR domain containing 1)
- PAK3 (p21 (RAC1) activated kinase 3)
- PCNT (pericentrin)
- SIX3 (SIX homeobox 3)
- SNX24 (sorting nexin 24)
- TNPO1 (transportin 1)
- TNPO2 (transportin 2)
- TWIST1 (twist family bHLH transcription factor 1)
- ZBTB37 (zinc finger and BTB domain containing 37)
- ZNF644 (zinc finger protein 644)
- ZNF736 (zinc finger protein 736)
- ZNF740 (zinc finger protein 740)

Weak evidence from HITS-CLIP, PMID 27418678 (2):
- ACTC1 (actin alpha cardiac muscle 1)
- MTMR9 (myotubularin related protein 9)

Weak evidence from HITS-CLIP, PMID 28735896 (1):
- COPS7B (COP9 signalosome subunit 7B)

Weak evidence from PAR-CLIP, PMID 20371350 (15):
ALYREF ARL8A CHSY1 KIAA1549L KLHL15 LBR MLLT10 MOCS2 PFDN2 PHF13 PPM1B SF1 TMEM170B ZNF703 ZNF724

Weak evidence from PAR-CLIP, PMID 21572407 (21):
ACTA1, ACTB, ADAMTS9, ARPP19, CBX4, DSN1, EMB, EPB41L4B, HSPA1B, LDLR, MFAP3, NUFIP2, PCMT1, PVR, RAB10, RAB1A, SC5D, SKA2, SLC25A46, TAB2, VMA21

Weak evidence from PAR-CLIP, PMID 22012620 (20):
- ABCC4 (ATP binding cassette subfamily C member 4 (PEL blood group))
- ACBD7 (acyl-CoA binding domain containing 7)
- AGO2 (argonaute RISC catalytic component 2)
- AREL1 (apoptosis resistant E3 ubiquitin protein ligase 1)
- CABLES1 (Cdk5 and Abl enzyme substrate 1)
- CPEB2 (cytoplasmic polyadenylation element binding protein 2)
- DNAJC21 (DnaJ heat shock protein family (Hsp40) member C21)
- FSIP2 (fibrous sheath interacting protein 2)
- GALNT8 (polypeptide N-acetylgalactosaminyltransferase 8)
- HMBOX1 (homeobox containing 1)
- LIFR (LIF receptor subunit alpha)
- LINC02873 (long independently transcribed non-coding RNA 2873)
- MTRNR2L10 (MT-RNR2 like 10 (pseudogene))
- MTRNR2L11 (MT-RNR2 like 11 (pseudogene))
- MTRNR2L3 (MT-RNR2 like 3 (pseudogene))
- MTRNR2L7 (MT-RNR2 like 7 (pseudogene))
- NLGN4X (neuroligin 4 X-linked)
- PHLPP1 (PH domain and leucine rich repeat protein phosphatase 1)
- QSER1 (glutamine and serine rich 1)
- TUBGCP4 (tubulin gamma complex component 4)

Weak evidence from PAR-CLIP, PMID 22100165 (7):
TMEM167A, PAPOLA, OTUD7A, SAMD8, CDH6, FZD5, ZNF354C

Weak evidence from PAR-CLIP, PMID 22291592 (1):
PTMA

Weak evidence from PAR-CLIP, PMID 23446348 (14):
- PRNP (prion protein (Kanno blood group))
- SSU72 (SSU72 homolog, RNA polymerase II CTD phosphatase)
- HSP90AA1 (heat shock protein 90 alpha family class A member 1)
- BRIX1 (biogenesis of ribosomes BRX1)
- ZBTB47 (zinc finger and BTB domain containing 47)
- HMGN2 (high mobility group nucleosomal binding domain 2)
- DENND11 (DENN domain containing 11)
- COPS8 (COP9 signalosome subunit 8)
- SPRED1 (sprouty related EVH1 domain containing 1)
- PNISR (PNN interacting serine and arginine rich protein)
- NPM3 (nucleophosmin/nucleoplasmin 3)
- EVI5 (ecotropic viral integration site 5)
- CASP16P (caspase 16, pseudogene)
- CRLF3 (cytokine receptor like factor 3)

Weak evidence from PAR-CLIP, PMID 23592263 (25):
NCBP2, SDC2, RHOB, COL4A1, KPNA2, H6PD, B4GALT1, HMGN1, C5orf24, AKIRIN1, VEGFA, COIL, KLF6, DNAJB4, ANKRD40, TGIF1, RIF1, TMEM50B, SPATA13, MDM4, EIF5AL1, FGF2, LYPLAL1, RAB31, TMEM68

Weak evidence from PAR-CLIP, PMID 24398324 (6):
- THBS1 (thrombospondin 1)
- TP53INP1 (tumor protein p53 inducible nuclear protein 1)
- TRIM37 (tripartite motif containing 37)
- ZNF460 (zinc finger protein 460)
- ZNG1A (Zn regulated GTPase metalloprotein activator 1A)
- ZNG1E (Zn regulated GTPase metalloprotein activator 1E)

Weak evidence from PAR-CLIP, PMID 26701625 (3):
- C4orf46 (chromosome 4 open reading frame 46)
- TIMM50 (translocase of inner mitochondrial membrane 50)
- ELL (elongation factor for RNA polymerase II)

Weak evidence from PAR-CLIP, PMID 27292025 (9):
CRK, GABPB1, MAMLD1, HNRNPA3, EEF2K, DGKB, ARL10, HNRNPC, CCDC141
